One subsystem of Moore2023 - Gloeocapsopsis dulcis model  (BioModels MODEL2303050001), a genome-scale metabolic model of Gloeocapsopsis dulcis: 11 reactions.
The model assigns no subsystems; reactions are grouped by the KEGG pathway of their KEGG reaction, so a group may be only a fragment of its pathway.

reaction | equation | compartment | EC | gene rule | PMID
Ammonia:ferredoxin oxidoreductase | 2 H2O + NH3 + 6 Oxidizedferredoxin ⇌ 8 H+ + Nitrite + 6 Reducedferredoxin | cytosol | 1.7.7.1 | - | -
ammonium-hydroxide:NADP+ oxidoreductase | 3 NADH + 5 H+ + Nitrite → 2 H2O + 3 NAD + NH3 | cytosol | 1.6.6.-, 1.7.1.4, 1.7.1.15 | - | -
L-Glutamate:ferredoxin oxidoreductase (transaminating) | 2 L-Glutamate + 2 Oxidizedferredoxin ⇌ 2-Oxoglutarate + L-Glutamine + 2 H+ + 2 Reducedferredoxin | cytosol | 1.4.7.1 | - | -
L-Glutamate:NADP+ oxidoreductase (transaminating) | NADP + 2 L-Glutamate ⇌ NADPH + 2-Oxoglutarate + L-Glutamine + H+ | cytosol | 1.4.1.13 | - | -
L-Glutamate:NAD+ oxidoreductase (deaminating) | H2O + NAD + L-Glutamate ⇌ NADH + NH3 + 2-Oxoglutarate + H+ | cytosol | 1.4.1.4, 1.4.1.2, 1.4.1.3 | - | -
Cyanate C-N-lyase | H+ + H2CO3 + Cyanate ⇌ CO2 + Carbamate | cytosol | 4.2.1.104 | - | -
carbamate hydro-lyase | 2 H+ + Carbamate → CO2 + NH3 | cytosol | 3.5.1.110, 4.2.1.104 | - | -
carbonate hydro-lyase (carbon-dioxide-forming) | H+ + H2CO3 ⇌ H2O + CO2 | cytosol | 4.2.1.1 | - | -
L-Glutamate:ammonia ligase (ADP-forming) | ATP + NH3 + L-Glutamate → ADP + Phosphate + L-Glutamine + H+ | cytosol | 6.3.1.2 | - | -
L-Glutamate:NADP+ oxidoreductase (deaminating) | H2O + NADP + L-Glutamate → NADPH + NH3 + 2-Oxoglutarate + H+ | cytosol | 1.4.1.4, 1.4.1.3 | - | -
Carbon-dioxide:ammonia ligase (ADP-forming,carbamate-phosphorylating) | H2O + 2 ATP + CO2 + NH3 → 2 ADP + Phosphate + 3 H+ + Carbamoylphosphate | cytosol | 6.3.4.16 | - | -

Subsystem: Nitrogen metabolism